GMP biosynthesis in Staphylococcus carnosus (strain TM300)

Class: Purine metabolism

Sub-pathway: GMP from XMP (L-Gln route)
Step 1 of 1: GMP synthase [glutamine-hydrolyzing], gene guaA (Sca_0050), UniProt B9DLM7, EC 6.3.5.2
  XMP + L-glutamine + ATP + H2O = GMP + L-glutamate + AMP + diphosphate + 2 H(+) [RHEA:11680]
  Evidence for the pathway: by sequence model
